Off-label use of cetuximab plus sorafenib and panitumumab plus regorafenib to personalize therapy for a patient with V600E BRAF-mutant metastatic colon cancer
Off-label use of cetuximab plus sorafenib and panitumumab plus regorafenib to personalize therapy for a patient with V600E BRAF-mutant metastatic colon cancer. Mhd Yaser Al-Marrawi, et al. Cancer Biol Ther. 2013 Aug 1;14(8):703-710. PMC3841209, F9

Figure 9. EGFR and BRAF/ERK signaling pathway.

Candidate Homo sapiens genes, from OCR of the figure and alias matching: EGFR, KRAS, ARAF, BRAF
